L-threonine biosynthesis in Mycobacterium sp. (strain JLS)

Class: Amino-acid biosynthesis

Sub-pathway: L-threonine from L-aspartate
Step 4 of 5: Homoserine kinase, gene thrB (Mjls_3880), UniProt A3Q3C9, EC 2.7.1.39
  L-homoserine + ATP = O-phospho-L-homoserine + ADP + H(+) [RHEA:13985]
  Location: Cytoplasm
  Function: Catalyzes the ATP-dependent phosphorylation of L-homoserine to L-homoserine phosphate.
  Evidence for the pathway: by sequence model
